Organism: Xenopus tropicalis (Western clawed frog) (Silurana tropicalis)

Member: Succinate dehydrogenase [ubiquinone] cytochrome b small subunit, mitochondrial, gene sdhd, UniProt Q6P355
  Location: Mitochondrion inner membrane; Multi-pass membrane protein
  Function: Membrane-anchoring subunit of succinate dehydrogenase (SDH) that is involved in complex II of the mitochondrial electron transport chain and is responsible for transferring electrons from succinate to ubiquinone (coenzyme Q) (By similarity). SDH also oxidizes malate to the non-canonical enol form of oxaloacetate, enol-oxaloacetate. Enol-oxaloacetate, which is a potent inhibitor of the succinate dehydrogenase activity, is further isomerized into keto-oxaloacetate (By similarity).
  Evidence for the pathway: by similarity

Sub-pathway: fumarate from succinate (eukaryal route)
Step 1 of 1: Succinate dehydrogenase [ubiquinone] flavoprotein subunit, mitochondrial, gene sdha, UniProt Q28ED0, EC 1.3.5.1, 1.1.5.-
  a ubiquinone + succinate = a ubiquinol + fumarate [RHEA:13713]
  (R)-malate + a quinone => enol-oxaloacetate + a quinol [RHEA:79827]
  (S)-malate + a quinone => enol-oxaloacetate + a quinol [RHEA:79831]
  Cofactors: FAD
  Regulation: Enol-oxaloacetate inhibits the succinate dehydrogenase activity.
  Location: Mitochondrion inner membrane; Peripheral membrane protein; Matrix side
  Evidence for the pathway: by similarity
Step 1 of 1: Succinate dehydrogenase [ubiquinone] iron-sulfur subunit, mitochondrial, gene sdhb, UniProt B0BM36, EC 1.3.5.1, 1.1.5.-
  a quinone + succinate = fumarate + a quinol [RHEA:40523]
  (R)-malate + a quinone => enol-oxaloacetate + a quinol [RHEA:79827]
  (S)-malate + a quinone => enol-oxaloacetate + a quinol [RHEA:79831]
  Cofactors: [2Fe-2S] cluster, [3Fe-4S] cluster, [4Fe-4S] cluster
  Regulation: Enol-oxaloacetate inhibits the succinate dehydrogenase activity.
  Location: Mitochondrion inner membrane; Peripheral membrane protein; Matrix side
  Function: Iron-sulfur protein (IP) subunit of the succinate dehydrogenase complex (mitochondrial respiratory chain complex II), responsible for transferring electrons from succinate to ubiquinone (coenzyme Q) (By similarity). SDH also oxidizes malate to the non-canonical enol form of oxaloacetate, enol-oxaloacetate. Enol-oxaloacetate, which is a potent inhibitor of the succinate dehydrogenase activity, is further isomerized into keto-oxaloacetate (By similarity).

Sub-pathway: isocitrate from oxaloacetate
Step 1 of 2: Citrate synthase, mitochondrial, gene cs, UniProt Q28DK1, EC 2.3.3.1
  oxaloacetate + acetyl-CoA + H2O = citrate + CoA + H(+) [RHEA:16845]
  Location: Mitochondrion matrix
  Function: Key enzyme of the Krebs tricarboxylic acid cycle which catalyzes the synthesis of citrate from acetyl coenzyme A and oxaloacetate.

Pathway: tricarboxylic acid cycle (carbohydrate metabolism) in Xenopus tropicalis (Western clawed frog) (Silurana tropicalis).
